Organism: Homo sapiens
Source: CollecTRI2
Regulator class: candidate transcription cofactor
Content: signed links from curated resources and from text mining of abstracts (ExTRI2); counts in brackets are statements of an increase or a decrease

Activated targets (10):
- ALPP (alkaline phosphatase, placental): ExTRI2; PMID 28568134
- BRCA2 (BRCA2 DNA repair associated): ExTRI2; PMID 29229995
- CCND1 (cyclin D1): ExTRI2; PMID 34307505
- DHODH (dihydroorotate dehydrogenase (quinone)): ExTRI2 (2 up, 0 down); PMID 37253718
- MSH2 (mutS homolog 2): ExTRI2; PMID 29229995
- MTOR (mechanistic target of rapamycin kinase): ExTRI2; PMID 36334219
- PCNA (proliferating cell nuclear antigen): ExTRI2; PMID 34307505
- RHEB (Ras homolog, mTORC1 binding): ExTRI2 (2 up, 0 down); PMID 38153629
- RPS6KB1 (ribosomal protein S6 kinase B1): ExTRI2; PMID 38153629
- STAT3 (signal transducer and activator of transcription 3): ExTRI2; PMID 28065600

Repressed targets (5):
- LOXL4 (lysyl oxidase like 4): ExTRI2 (0 up, 2 down); PMID 27645581
- RPE65 (retinoid isomerohydrolase RPE65): ExTRI2; PMID 36610533
- GFAP (glial fibrillary acidic protein): ExTRI2; PMID 36610533
- SNAI1 (snail family transcriptional repressor 1): ExTRI2; PMID 35841383
- CDH1 (cadherin 1): ExTRI2; PMID 16096638

Targets with no sign in the literature, given a positive sign by the database's default rules (1):
- USP4 (ubiquitin specific peptidase 4): ExTRI2; PMID 35841383

Regulator: LOXL3 (lysyl oxidase like 3)
